bisdequalinium
Rattus norvegicus, Comparative Toxicogenomics Database, MeSH C015712

Bisdequalinium results in decreased activity of protein:
- Kcnn2 (PMID 10915830)
